One lipid class (a kind of beta-D-galactosyl-(1->3)-[N-acetyl-alpha-neuraminosyl-(2->6)]-N-acetyl-beta-galactosaminyl-(1->4)-[alpha-N-glycoloylneuraminosyl-(2->8)-N-acetyl-alpha-neuraminosyl-(2->3)]-beta-D-galactosyl-(1->4)-beta-D-glucosyl-(11')-ceramide(3-)), from SwissLipids.
SMILES: [C@@]1(O[C@H]2[C@H]([C@H](O[C@H]([C@@H]2O)O[C@@H]3[C@H](O[C@@H](OC[C@@H]([C@@H](/C=C/CCCCCCCCCCCCCCC)O)NC(=O)*)[C@@H]([C@H]3O)O)CO)CO)O[C@H]4[C@@H]([C@H]([C@@H](O)[C@H](O4)CO[C@]5(O[C@]([C@@H]([C@H](C5)O)NC(C)=O)([C@@H]([C@@H](CO)O)O)[H])C([O-])=O)O[C@@H]6O[C@@H]([C@@H]([C@@H]([C@H]6O)O)O)CO)NC(C)=O)(O[C@]([C@H](NC(=O)C)[C@H](C1)O)([C@@H]([C@H](O[C@]7(O[C@]([C@@H]([C@H](C7)O)NC(CO)=O)([C@@H]([C@@H](CO)O)O)[H])C([O-])=O)CO)O)[H])C([O-])=O

Together, these records describe Ganglioside GT1b alpha(NeuGc)(d20:1(4E)).